Fibroblast growth factor 21 (FGF21) regulates Sirt 1-mediated release of adiponectin from adipose tissue with relevance to NAFLD and the metabolic syndrome
The Role of Clinical Proteomics, Lipidomics, and Genomics in the Diagnosis of Alzheimer’s Disease. Ian James Martins. Proteomes. 2016 Jun;4(2):14. PMC5217345, F3

Fibroblast growth factor 21 (FGF21) regulates Sirt 1-mediated release of adiponectin from adipose tissue with relevance to NAFLD and the metabolic syndrome. Micro RNA, Sirt 1, and transcription factor interactions are possibly involved in vasoactive intestinal peptide (VIP)-mediated release of ADNP from neurons with critical links of Sirt 1 and ADNP in neuron survival. FGF21, Sirt 1, and VIP are associated with the circadian brain–liver amyloid beta clearance pathway with decreased VIP levels in plasma associated with excess sodium intake and sodium intake linked to adiponectin levels. Sirt 1’s downregulation, associated with insulin resistance, is linked to high plasma sodium levels and low plasma VIP levels. This is related to its vascular effects in the central nervous system, which determine hepatic amyloid beta metabolism and the regulation of apo E-mediated amyloid beta clearance pathways in the brain.

Automatic matches of the figure's words to Homo sapiens gene names (unchecked): SIRT1, EBP, PGC, ADNP
